Reaction: 2-oxoglutaramate (MNXM1091725) + 1-amino-1-deoxy-scyllo-inositol (MNXM2170) = L-glutamine (MNXM37) + scyllo-inosine (MNXM90317)
Mass and charge balanced.

The same reaction in each source database:
- ModelSEED: L-Glutamine + 1-Keto-D-chiro-inositol = 2-Oxoglutaramate + scyllo-Inosamine

Names: glutamine-scyllo-inositol transaminase; 2.6.1.50-RXN.c; L-glutamine-keto-scyllo-inositol aminotransferase; L-glutamine-scyllo-inosose transaminase; L-glutamine:2,4,6/3,5-pentahydroxycyclohexanone aminotransferase; glutamine scyllo-inosose aminotransferase; glutamine-scyllo-inosose transaminase; glutamine--scyllo-inositol transaminase
EC numbers: 2.6.1.50 (glutamine--scyllo-inositol transaminase)
Source identifiers: ModelSEED rxn17653
MetaNetX MNXR174175
